Pathway: nitrogen metabolism
Organism: Oryza sativa subsp. japonica (Rice)

Class: Energy metabolism

Member: Ferredoxin-dependent glutamate synthase, chloroplastic, gene GLU (Os07g0658400), UniProt Q69RJ0, EC 1.4.7.1
  2 oxidized [2Fe-2S]-[ferredoxin] + 2 L-glutamate = L-glutamine + 2 reduced [2Fe-2S]-[ferredoxin] + 2-oxoglutarate + 2 H(+) [RHEA:12128]
  Cofactors: [3Fe-4S] cluster, FAD, FMN
  Location: Plastid, chloroplast
Member: Glutamate synthase 1 [NADH], chloroplastic, gene Os01g0681900, UniProt Q0JKD0, EC 1.4.1.14
  2 L-glutamate + NAD(+) = L-glutamine + 2-oxoglutarate + NADH + H(+) [RHEA:13753]
  Cofactors: [3Fe-4S] cluster, FAD, FMN
  Location: Plastid, chloroplast
Member: Glutamate synthase 2 [NADH], chloroplastic, gene Os05g0555600, UniProt Q0DG35, EC 1.4.1.14
  2 L-glutamate + NAD(+) = L-glutamine + 2-oxoglutarate + NADH + H(+) [RHEA:13753]
  Cofactors: [3Fe-4S] cluster, FAD, FMN
  Location: Plastid, chloroplast
  Function: Involved in glutamate biosynthesis.
